Enzyme: levanase
EC 3.2.1.65
Class: Hydrolases > Glycosylases > Glycosidases, i.e. enzymes that hydrolyse O- and S-glycosyl compounds
Systematic name: (2->6)-beta-D-fructan fructanohydrolase
Also called: levan hydrolase; 2,6-beta-D-fructan fructanohydrolase

Reaction
- Random hydrolysis of (2->6)-beta-D-fructofuranosidic linkages in (2->6)-beta-D-fructans (levans) containing more than 3 fructose units

Reactions in KEGG
- H2O + Levan(m+n) <=> Levan(m) + Levan(n) (R05624)
- H2O + G10499(n+m) <=> G10499(n) + G10499(m) (R06206)
- Levan <=> Levanbiose (R11311)

Pathways
- Starch and sucrose metabolism (map00500)

Orthologs
- levanase (sacC, levB, K01212)

History
- EC 3.2.1.65 created 1972

References
- Avigad G and Bauer S. Fructan hydrolases. Methods Enzymol 8:621-628 (1966)
